Trans-cinnamate biosynthesis in Cicer arietinum (Chickpea) (Garbanzo)

Class: Phenylpropanoid metabolism

Sub-pathway: trans-cinnamate from L-phenylalanine
Step 1 of 1: Phenylalanine ammonia-lyase 2, gene PAL2, UniProt Q9SMK9, EC 4.3.1.24
  L-phenylalanine = (E)-cinnamate + NH4(+) [RHEA:21384]
  Location: Cytoplasm
  Function: This is a key enzyme of plant metabolism catalyzing the first reaction in the biosynthesis from L-phenylalanine of a wide variety of natural products based on the phenylpropane skeleton.
  Evidence for the pathway: curator inference
